RHEA:32327: zerumbone synthase

Enzyme classification: EC 1.1.1.326, zerumbone synthase
Equation: 10-hydroxy-alpha-humulene + NAD(+) = zerumbone + NADH + H(+)
Left side:
- 10-hydroxy-alpha-humulene [8-hydroxy-α-humulene]: CHEBI:63893; formula C15H24O, charge 0; SMILES C/C1=C\CC(C)(C)/C=C/C(O)/C(C)=C/CC1
- NAD(+) [NAD(1−)]: CHEBI:57540; formula C21H26N7O14P2, charge -1; SMILES NC(=O)c1ccc[n+]([C@@H]2O[C@H](COP(=O)([O-])OP(=O)([O-])OC[C@H]3O[C@@H](n4cnc5c(N)ncnc54)[C@H](O)[C@@H]3O)[C@@H](O)[C@H]2O)c1
Right side:
- zerumbone: CHEBI:63892; formula C15H22O, charge 0; SMILES C/C1=C\CC(C)(C)/C=C/C(=O)/C(C)=C/CC1
- NADH [NADH(2−)]: CHEBI:57945; formula C21H27N7O14P2, charge -2; SMILES NC(=O)C1=CN([C@@H]2O[C@H](COP(=O)([O-])OP(=O)([O-])OC[C@H]3O[C@@H](n4cnc5c(N)ncnc54)[C@H](O)[C@@H]3O)[C@@H](O)[C@H]2O)C=CC1
- H(+) [hydron]: CHEBI:15378; formula H, charge 1; SMILES [H+]
Reaction SMILES (left to right): C/C1=C\CC(C)(C)/C=C/C(O)/C(C)=C/CC1.NC(=O)C1=CC=C[N+]([C@@H]2O[C@H](COP(=O)([O-])OP(=O)([O-])OC[C@H]3O[C@@H](N4C=NC5=C4N=CN=C5N)[C@H](O)[C@@H]3O)[C@@H](O)[C@H]2O)=C1>>C/C1=C\CC(C)(C)/C=C/C(=O)/C(C)=C/CC1.NC(=O)C1=CN([C@@H]2O[C@H](COP(=O)([O-])OP(=O)([O-])OC[C@H]3O[C@@H](N4C=NC5=C4N=CN=C5N)[C@H](O)[C@@H]3O)[C@@H](O)[C@H]2O)C=CC1.[H+]
Status: approved, chemically balanced.
Gene Ontology function: GO:0102069 zerumbone synthase activity
Cross-references: MetaCyc RXN-10629; KEGG R09988
Specific form of: a secondary alcohol + NAD(+) = a ketone + NADH + H(+) (RHEA:10740)

Enzymes curated in Swiss-Prot (1 proteins, 1 organisms):
- Zingiber zerumbet (Shampoo ginger) (Amomum zerumbet): ZSD1, Zerumbone synthase (F1SWA0; experimental; PMID:21668645)

Literature: PMID:21668645
